Pathway figure: Phospholipid biosynthetic pathways in Streptomyces
Paper: Knowns and unknowns of membrane lipid synthesis in streptomycetes. Mario Sandoval-Calderón, et al. Biochimie. ;141:21-29. PMC5610088, F1
Automatic matches of the figure's words to Homo sapiens gene names (unchecked): LPA, PGP, PSD, ACY1

Caption: Phospholipid biosynthetic pathways in Streptomyces. Parts of the biosynthetic pathway with experimental evidence are shown in blue, those with only bioinformatic predictions are shown in purple, and the reactions for which there is not enough evidence for any gene associated with them are shown in red. Phospholipids that have been identified in Streptomyces lipid extracts are highlighted in blue rectangles. G3P, glycerol-3-phosphate; LPA, lyso-phosphatidic acid; PA, phosphatidic acid; CDP-DAG, cytidine diphosphate diacylglycerol; PS, phosphatidylserine; PE, phosphatidylethanolamine; PGP, phosphatidylglycerol-phosphate; PG, phosphatidylglycerol; CL, cardiolipin; MLCL, monolyso-cardiolipin; DLCL, dilyso-cardiolipin; PIP, phosphatidylinositol-phosphate; PI, phosphatidylinositol; PIMs, phosphatidylinositol mannosides.
